PDIA6
Type: protein
Organism: Homo sapiens
Identifier: Q15084
Protein name: Protein disulfide-isomerase A6

Targets:
- PDIA6 up-regulates the activity of Metastasis (phenotype) (indirect). PMID 17420453
- PDIA6 down-regulates the activity of EIF2AK3. PMID 26487694
- PDIA6 down-regulates the activity of ERN1. PMID 24508390